3-(5-(2-(1H-tetrazol-5-yl)phenyl)-2,3-dihydro-1H-inden-1-yl)-2-ethyl-5-isobutyl-7-methyl-3H-imidazo(4,5-b)pyridine
Homo sapiens, Comparative Toxicogenomics Database, MeSH C561058

Interactions in context:
- 3-(5-(2-(1H-tetrazol-5-yl)phenyl)-2,3-dihydro-1H-inden-1-yl)-2-ethyl-5-isobutyl-7-methyl-3H-imidazo(4,5-b)pyridine binds to and results in decreased activity of AGTR1 protein (PMID 21557540)
- 3-(5-(2-(1H-tetrazol-5-yl)phenyl)-2,3-dihydro-1H-inden-1-yl)-2-ethyl-5-isobutyl-7-methyl-3H-imidazo(4,5-b)pyridine binds to and results in increased activity of PPARG protein (PMID 21557540)
